CASP8-CHUK-IKBKB-MALT1-BCL10 complex

Organism: Homo sapiens

Subunits
B-cell lymphoma/leukemia 10 (BCL10, UniProt O95999). Involved in adaptive immune response (PubMed:25365219). Promotes apoptosis, pro-caspase-9 maturation and activation of NF-kappa-B via NIK and IKK. May be an adapter protein between upstream TNFR1-TRADD-RIP complex and the downstream NIK-IKK-IKAP complex. Is a substrate for MALT1 (PubMed:18264101).
Caspase-8 (CASP8, UniProt Q14790), EC 3.4.22.61. Most upstream protease of the activation cascade of caspases responsible for the TNFRSF6/FAS mediated and TNFRSF1A induced cell death. Binding to the adapter molecule FADD recruits it to either receptor. The resulting aggregate called death-inducing signaling complex (DISC) performs CASP8 proteolytic activation. The active dimeric enzyme is then liberated from the DISC and free to activate downstream apoptotic proteases. Proteolytic fragments of the N-terminal propeptide (termed CAP3, CAP5 and CAP6) are likely retained in the DISC. Cleaves and activates CASP3, CASP4, CASP6, CASP7, CASP9 and CASP10. May participate in the GZMB apoptotic pathways. Cleaves ADPRT. Hydrolyzes the small-molecule substrate, Ac-Asp-Glu-Val-Asp-|-AMC. Likely target for the cowpox virus CRMA death inhibitory protein. Isoform 5, isoform 6, isoform 7 and isoform 8 lack the catalytic site and may interfere with the pro-apoptotic activity of the complex.
Inhibitor of nuclear factor kappa-B kinase subunit alpha (CHUK, UniProt O15111), EC 2.7.11.10. Acts as part of the IKK complex in the conventional pathway of NF-kappa-B activation and phosphorylates inhibitors of NF-kappa-B thus leading to the dissociation of the inhibitor/NF- kappa-B complex and ultimately the degradation of the inhibitor. As part of the non-canonical pathway of NF-kappa-B activation, the MAP3K14-activated CHUK/IKKA homodimer phosphorylates NFKB2/p100 associated with RelB, inducing its proteolytic processing to NFKB2/p52 and the formation of NF-kappa-B RelB-p52 complexes. Also phosphorylates NCOA3. Phosphorylates 'Ser-10' of histone H3 at NF- kappa-B-regulated promoters during inflammatory responses triggered by cytokines
Inhibitor of nuclear factor kappa-B kinase subunit beta (IKBKB, UniProt O14920), EC 2.7.11.10. Acts as part of the IKK complex in the conventional pathway of NF-kappa-B activation and phosphorylates inhibitors of NF-kappa-B thus leading to the dissociation of the inhibitor/NF- kappa-B complex and ultimately the degradation of the inhibitor. Also phosphorylates NCOA3
Mucosa-associated lymphoid tissue lymphoma translocation protein 1 (MALT1, UniProt Q9UDY8), EC 3.4.22.-. Enhances BCL10-induced activation of NF-kappa-B. Involved in nuclear export of BCL10. Binds to TRAF6, inducing TRAF6 oligomerization and activation of its ligase activity. Has ubiquitin ligase activity. MALT1-dependent BCL10 cleavage plays an important role in T-cell antigen receptor-induced integrin adhesion.